MNXR159173: Transport of LeuPro, Extracellular

Reaction: PMF (MNXM01) [side 1] + Leucyl-Proline (MNXM1371896) [side 1] = PMF (MNXM01) [side 2] + Leucyl-Proline (MNXM1371896) [side 2]
Mass and charge balanced. Transport between compartments.

The same reaction in each source database:
- BiGG LEUPROt (Transport of LeuPro, Extracellular): H+ [cytosol] + Leucyl-Proline [cytosol] = H+ [extracellular] + Leucyl-Proline [extracellular]
- VMH LEUPROt: h [extracellular] + Leucyl-Proline [extracellular] => h [cytosol] + Leucyl-Proline [cytosol]
